Pathway figure: Endoplasmic reticulum quality control in cancer: friend or foe
Paper: Endoplasmic reticulum quality control in cancer: friend or foe. Hana Kim, et al. Semin Cancer Biol. ;33:25-33. PMC4523434, F1
Automatic matches of the figure's words to Homo sapiens gene names (unchecked): OS9, SEL1L, XBP1

Caption: Upon sensing ER stress, IRE1α undergoes dimerization or oligomerization, and trans-autophosphorylation, activating its cytosolic endonuclease activity. Subsequently, IRE1αalternatively splices Xbp1 mRNA to generate Xbp1s which translocates into the nucleus and regulates different genes. Furthermore, activated IRE1α can selectively degrade particular mRNAs by a process called regulated IRE1-dependent decay (RIDD). Unlike IRE1α-XBP1 pathway, physiological significance of other IRE1α pathways are not well established. (B) Misfolded proteins in the ER lumen are recognized, ubiquitinated and retrotranslocated by the HRD1-SEL1L ERAD complex to the cytosol for proteasomal degradation. Bip and OS9 may be involved in the recognition of misfolded substrates.
